Pathway: peptidoglycan biosynthesis
Organism: Photobacterium profundum (strain SS9)

Class: Cell wall biogenesis

Member: Probable peptidoglycan glycosyltransferase FtsW, gene ftsW (PBPRA3216), UniProt Q6LMF5, EC 2.4.99.28
  [GlcNAc-(1->4)-Mur2Ac(oyl-L-Ala-gamma-D-Glu-L-Lys-D-Ala-D-Ala)](n)-di-trans,octa-cis-undecaprenyl diphosphate + beta-D-GlcNAc-(1->4)-Mur2Ac(oyl-L-Ala-gamma-D-Glu-L-Lys-D-Ala-D-Ala)-di-trans,octa-cis-undecaprenyl diphosphate = [GlcNAc-(1->4)-Mur2Ac(oyl-L-Ala-gamma-D-Glu-L-Lys-D-Ala-D-Ala)](n+1)-di-trans,octa-cis-undecaprenyl diphosphate + di-trans,octa-cis-undecaprenyl diphosphate + H(+) [RHEA:23708]
  Location: Cell inner membrane; Multi-pass membrane protein
  Function: Peptidoglycan polymerase that is essential for cell division.
  Evidence for the pathway: by sequence model
Member: Phospho-N-acetylmuramoyl-pentapeptide-transferase, gene mraY (PBPRA3218), UniProt Q6LMF3, EC 2.7.8.13
  UDP-N-acetyl-alpha-D-muramoyl-L-alanyl-gamma-D-glutamyl-meso-2,6-diaminopimeloyl-D-alanyl-D-alanine + di-trans,octa-cis-undecaprenyl phosphate = di-trans,octa-cis-undecaprenyl diphospho-N-acetyl-alpha-D-muramoyl-L-alanyl-D-glutamyl-meso-2,6-diaminopimeloyl-D-alanyl-D-alanine + UMP [RHEA:28386]
  Cofactors: Mg(2+)
  Location: Cell inner membrane; Multi-pass membrane protein
  Evidence for the pathway: by sequence model
Member: UDP-N-acetylglucosamine 1-carboxyvinyltransferase, gene murA (PBPRA3242), UniProt Q6LMC9, EC 2.5.1.7
  phosphoenolpyruvate + UDP-N-acetyl-alpha-D-glucosamine = UDP-N-acetyl-3-O-(1-carboxyvinyl)-alpha-D-glucosamine + phosphate [RHEA:18681]
  Location: Cytoplasm
  Evidence for the pathway: by sequence model
Member: UDP-N-acetylenolpyruvoylglucosamine reductase, gene murB (PBPRA3446), UniProt Q6LLV2, EC 1.3.1.98
  UDP-N-acetyl-alpha-D-muramate + NADP(+) = UDP-N-acetyl-3-O-(1-carboxyvinyl)-alpha-D-glucosamine + NADPH + H(+) [RHEA:12248]
  Cofactors: FAD
  Location: Cytoplasm
  Evidence for the pathway: by sequence model
Member: UDP-N-acetylmuramate--L-alanine ligase, gene murC (PBPRA3214), UniProt Q6LMF7, EC 6.3.2.8
  UDP-N-acetyl-alpha-D-muramate + L-alanine + ATP = UDP-N-acetyl-alpha-D-muramoyl-L-alanine + ADP + phosphate + H(+) [RHEA:23372]
  Location: Cytoplasm
  Function: Cell wall formation.
  Evidence for the pathway: by sequence model
Member: UDP-N-acetylmuramoylalanine--D-glutamate ligase, gene murD (PBPRA3217), UniProt Q6LMF4, EC 6.3.2.9
  UDP-N-acetyl-alpha-D-muramoyl-L-alanine + D-glutamate + ATP = UDP-N-acetyl-alpha-D-muramoyl-L-alanyl-D-glutamate + ADP + phosphate + H(+) [RHEA:16429]
  Location: Cytoplasm
  Function: Cell wall formation. Catalyzes the addition of glutamate to the nucleotide precursor UDP-N-acetylmuramoyl-L-alanine (UMA).
  Evidence for the pathway: by sequence model
Member: UDP-N-acetylglucosamine--N-acetylmuramyl-(pentapeptide) pyrophosphoryl-undecaprenol N-acetylglucosamine transferase, gene murG (PBPRA3215), UniProt Q6LMF6, EC 2.4.1.227
  di-trans,octa-cis-undecaprenyl diphospho-N-acetyl-alpha-D-muramoyl-L-alanyl-D-glutamyl-meso-2,6-diaminopimeloyl-D-alanyl-D-alanine + UDP-N-acetyl-alpha-D-glucosamine = di-trans,octa-cis-undecaprenyl diphospho-[N-acetyl-alpha-D-glucosaminyl-(1->4)]-N-acetyl-alpha-D-muramoyl-L-alanyl-D-glutamyl-meso-2,6-diaminopimeloyl-D-alanyl-D-alanine + UDP + H(+) [RHEA:31227]
  Location: Cell inner membrane; Peripheral membrane protein; Cytoplasmic side
  Evidence for the pathway: by sequence model
